Relations of Homo sapiens RPS16P5 in Comparative Toxicogenomics Database, through Pathway Commons

RPS16P5 is affected by 17beta-hydroxy-5alpha-androstan-3-one [PMID 29581250]; formaldehyde [PMID 20655997]; paracetamol [PMID 21420995].